Text mining of the figure suggests these Homo sapiens genes: TG, FAS, PPARA

Caption: An HC diet increased the concentration of GC in the plasma and AMPKα activation. Activated AMPKα increases the expression and transcriptional activity of PPARα, thereby increasing the expression of lipolytic genes, including CPT-1, CPT-2, L-FABP and ACO. AMPKα activation inhibits the expression and transcriptional activity of SREBP-1c, thereby reducing the expression of lipogenic genes, including ACC, FAS, and SCD-1. In addition, activated AMPKα directly phosphorylates and inhibits ACC. Consequently, an HC diet increases lipolysis and reduces lipid synthesis in the livers of lactating cows.
Paper: A High-Concentrate Diet Induced Milk Fat Decline via Glucagon-Mediated Activation of AMP-Activated Protein Kinase in Dairy Cows. Lin Li, et al. Sci Rep. 2017;7:44217. PMC5347023, F6
Pathway figure: High-Concentrate Diet Induced Milk Fat Decline via Glucagon-Mediated Activation of AMP-Activated Protein Kinase in Dairy Cows
